Letrozole
organism not stated, Comparative Toxicogenomics Database, MeSH D000077289

Letrozole results in decreased activity of protein:
- CYP19A1 (PMID 16020964)

Interactions in context:
- [Letrozole results in decreased activity of CYP19A1 protein] which results in decreased chemical synthesis of Estrone (PMID 31330226)
